Curated lipid reactions of one Glycine max enzyme (SwissLipids):

- 1 (4Z,7Z,10Z,13Z,16Z,19Z)-docosahexaenoate + 1 O2 => 1 (17S)-hydroperoxy-(4Z,7Z,10Z,13Z,15E,19Z)-docosahexaenoate [RHEA:50841]
- 1 (4Z,7Z,10Z,13Z,16Z)-docosapentaenoate + 1 O2 => 1 (17S)-hydroperoxy-(4Z,7Z,10Z,13Z,15E)-docosapentaenoate [RHEA:50829]
- 1 (7Z,10Z,13Z,16Z,19Z)-docosapentaenoate + 1 O2 => 1 17-hydroperoxy-(7Z,10Z,13Z,15E,19Z)-docosapentaenoate [RHEA:50833]

This is LOX1.1 (Seed linoleate 13S-lipoxygenase-1, P08170), Glycine max.